EC 3.5.1.26: N(4)-(beta-N-acetylglucosaminyl)-L-asparaginase

Reaction catalysed:
- N(4)-(beta-N-acetyl-D-glucosaminyl)-L-asparagine + H2O = N-acetyl-beta-D-glucosaminylamine + L-aspartate + H(+)
Other names: aspartylglucosaminidase; aspartylglucosylaminase; aspartylglucosylamine deaspartylase; aspartylglucosylaminidase; aspartylglycosylamine amidohydrolase; beta-aspartylglucosylamine amidohydrolase; glucosylamidase; glycosylasparaginase; N-aspartyl-beta-glucosaminidase
Comments:
- Acts only on asparagine-oligosaccharides containing one amino acid, i.e. the asparagine has free alpha-amino and alpha-carboxyl groups (cf. EC 3.5.1.52).
- Formerly EC 3.5.1.37.
Class: Hydrolases (EC 3.-.-.-) > Acting on carbon-nitrogen bonds, other than peptide bonds (EC 3.5.-.-) > In linear amides (EC 3.5.1.-)
Rhea reactions: N(4)-(beta-N-acetyl-D-glucosaminyl)-L-asparagine + H2O = N-acetyl-beta-D-glucosaminylamine + L-aspartate + H(+) (RHEA:11544)

Swiss-Prot proteins (17 in 17 organisms):
- Asobara tabida (Parasitic wasp): P83451
- Caenorhabditis elegans: R04B3.2 (Q21697)
- Drosophila erecta (Fruit fly): GG24090 (B3N6Y7)
- Drosophila grimshawi (Hawaiian fruit fly) (Idiomyia grimshawi): GH22932 (B4JVW6)
- Drosophila melanogaster (Fruit fly): CG1827 (Q8MR45)
- Drosophila persimilis (Fruit fly): GL17147 (B4GGF2)
- Drosophila pseudoobscura pseudoobscura (Fruit fly): GA14866 (Q28Y14)
- Drosophila sechellia (Fruit fly): GM21137 (B4HT15)
- Drosophila simulans (Fruit fly): GD10667 (B4QHB1)
- Drosophila yakuba (Fruit fly): GE19290 (B4NWI1)
- Elizabethkingia miricola (Chryseobacterium miricola): Q47898
- Homo sapiens (Human): AGA (P20933)
- Macaca fascicularis (Crab-eating macaque) (Cynomolgus monkey): AGA (Q4R6C4)
- Mus musculus (Mouse): Aga (Q64191)
- Rattus norvegicus (Rat): Aga (P30919)
- Spodoptera frugiperda (Fall armyworm): O02467
- Sus scrofa (Pig): AGA (P30918)
